Organism: Arabidopsis thaliana
Source: AraCyc PMN 17

Steps:
1. H+ + pyruvate => acetaldehyde + CO2 (EC 4.1.1.1)
   no enzyme is linked to this step in the database
2. acetaldehyde + NADH + H+ <=> ethanol + NAD+ (EC 1.1.1.1)
   enzyme: alcohol dehydrogenase, encoded by ADH (AT1G77120); evidence: PMID 2277648

Genes (14): ADH1, HOT5, AT5G24760, AT5G42250, AT4G22110, AT1G64710, AT1G22430, AT1G32780, AT1G22440, SAG13, AT5G01320, PDC2, PDC3, AT4G33070

Pathway name: pyruvate fermentation to ethanol II

Identifier: PWY-5486
Pathway class: Pyruvate Fermentation to Ehanol
Part of: superpathway of anaerobic sucrose degradation
Linked pathways: pyruvate -> glycolysis IV
References: PMID 12857811, 9655927

Summary:
Supporting evidence for this pathway in Arabidopsis thaliana col: This pathway is on the list of Common Viridiplantae Pathways (CVP) generated for the COMET project, which includes pathways that are thought to be present in all or most Viridiplantae species including algae. All UPP pathways are automatically imported into databases regardless of Pathologic predictions. Summary from MetaCyc: General Background This pathway describes a fermentation of pyruvate to ethanol, a common natural pathway that is also used for the generation of alcoholic beverages and breads. The enzyme pyruvate decarboxylase (PDC) catalyzes the key step of this pathway. This enzyme is common in higher plants and fungi, but is rare in prokaryotes, and completely absent in animals [PMID 9655927]. The only prokaryotes in which PDC activity has been confirmed (as of 2007) are Zymomonas mobilis, Sarcina ventriculi, Clostridium botulinum, Acetobacter species and Erwinia amylovora. While the pathway in mostly known for its occurence in yeast, it is also common in higher plants upon conditions of oxygen deprivation caused by flooding (see sucrose degradation II (sucrose synthase)).
